Curated chemical-gene interactions, Comparative Toxicogenomics Database
Organism: Salmo salar

Effects on cell and tissue processes:
- [Dichlorodiphenyl Dichloroethylene affects lipid metabolic process] which results in increased abundance of the compound, in Hepatocytes, Cells, Cultured (PMID 29148584)

Compound: Cholates (MeSH D020355)
